2',4'-Dihydroxycinnamic acid (cpd18070) in ModelSEED biochemistry

formula C9H7O4, charge -1; SMILES O=C([O-])/C=C/c1ccc(O)cc1O; InChIKey HGEFWFBFQKWVMY-DUXPYHPUSA-M

Synonyms: (E)-3-(2,4-dihydroxyphenyl)-prop-2-enoate; (E)-2,4-dihydroxycinnamate; (E)-2,4-dihydroxycinnamic acid; 2,4-dihydroxycinnamate; 2,4-dihydroxycinnamic acid; trans-2,4-dihydroxycinnamate

KEGG C18089; MetaCyc CPD-14005

Formed in:
- H2O + 4-Coumarate => 2 H+ + 2',4'-Dihydroxycinnamic acid (rxn33335)
- H2O + Umbelliferone => H+ + 2',4'-Dihydroxycinnamic acid (rxn33594)
- 4-Coumarate => 2',4'-Dihydroxycinnamic acid (rxn42889)
Consumed in:
- 2',4'-Dihydroxycinnamic acid <=> (Z)-2,4-dihydroxycinnamate (rxn40558, EC 5.2.-.-)